sphingolipid biosynthesis (plants)

Organisms with evidence: Aquilegia vulgaris, Arabidopsis thaliana col, Cucurbita pepo Early Prolific Straightneck, Gossypium arboreum, Phaseolus vulgaris, Solanum lycopersicum, Zea mays
Source: MetaCyc

Identifier: PWY-5129
Synonyms: ceramide biosynthesis (plants)
Pathway class: Sphingolipid Biosynthesis
Expected taxonomic range: Viridiplantae

Summary:
General Background

Sphingolipids are ubiquitous components of eukaryotic cells. They are composed of a long-chain base (amino alcohol), an amide linked fatty acyl chain, and a polar head. The predominant long-chain bases in plants are C18 amino alcohols, with sphinganine, 4-hydroxysphinganine, and 4-hydroxy-8-sphingenine being the prevalent long-chain bases. Whilst, the prevalent long-chain bases of many mammalian sphingolipids, sphingosine (4-sphingenine), is found only in trace amounts in plants. The predominant fatty acyl chains in plants are alpha-hydroxy fatty acids, with saturated C22 to C26 hydroxy fatty acyl chains, especially 2-hydroxylignoceric acid, are the most common ones. Ceramide (without a polar head group), glucosylceramide, and derivatives of inositolphosphorylceramide are the predominant plant sphingolipids. Sphingomyelin, which has phosphocholine as the polar head group and is the major phosphosphingolipid in animals, has not been detected in plants. On the other hand, yeast contains exclusively inositolphosphorylceramides.

Species- and tissue-specific diversity of the long-chain base and fatty acyl chain exists in plant glucosylceramides. In general, seed glucosylceramides are enriched with dihydroxy long-chain bases and C16 to C20 saturated hydroxy fatty acids. In contrast, leaves are enriched with trihydroxy long-chain bases and very long-chain (C20 to C26) saturated and monoenoic hydroxy fatty acids. Monoenoic hydroxyl fatty acids are predominantly found in glucosylceramides from cold hardy crops and Arabidopsis.

It is estimated that sphingolipids account for up to 10% of total lipids in plants. Glucosylceramide is the major sphingolipid. It is a significant lipid component of the plant cell plasma and tonoplast. While our knowledge of sphingolipid functions are mainly learned from studies in mammals and yeast, plant sphingolipids are thought to serve as membrane structural components and signal molecules.

About This Pathway

Two mechanisms were shown for ceramide formation via condensation of a fatty acyl group with the amino group of a long chain base. One utilizes acyl-CoAs and is catalyzed by sphinganine N-acyltransferase, the other uses free fatty acids by ceramide synthase. The sphinganine N-acyltransferase route is most likely the major route in plants. The relative activity of sphinganine N-acyltransferase using acyl-CoA of varying chain length from 16 to 24 carbons parallel the distribution of fatty acyl chains in glucosylceramides from different plant sources [Lynch00]. It suggests that sphinganine N-acyltransferase plays a key role in determining the respective acyl chain composition of naturally occurring plant glucosylceramides.

Although hydroxylation of the long chain base can occur with free sphinganine, hydroxylation and desaturation of long chain bases, as well as alpha-hydroxylation of fatty acyl chains, occur primarily after the formation of ceramides.

Reaction steps:
1. palmitoyl-CoA + L-serine + H+ => 3-dehydrosphinganine + CO2 + coenzyme A (EC 2.3.1.50; SERINE-C-PALMITOYLTRANSFERASE-RXN)
   enzyme: serine C-palmitoyltransferase [Saccharomyces cerevisiae], encoded by LCB2 (YDR062W) + LCB1 (YMR296C); cofactors: pyridoxal 5'-phosphate
   enzyme: serine palmitoyltransferase [Arabidopsis thaliana], encoded by LCB1 (At4g36480) + LCB2 (At5g23670)
   enzyme: serine palmitoyltransferase [Homo sapiens], encoded by SPTLC2 (O15270) + SPTLC1 (O15269) + SPTSSA (Q969W0); located in membrane, endoplasmic reticulum
   enzyme: serine palmitoyltransferase, gene not recorded; cofactors: pyridoxal 5'-phosphate; inhibited by 3-chloro-L-alanine, L-cycloserine
   enzyme: serine palmitoyltransferase [Homo sapiens], encoded by SPTSSA (Q969W0) + SPTLC1 (O15269) + SPTLC3 (Q9NUV7)
2. 3-dehydrosphinganine + NADPH + H+ => sphinganine + NADP+ (EC 1.1.1.102; 3-DEHYDROSPHINGANINE-REDUCTASE-RXN)
   enzyme: 3-ketosphinganine reductase, gene not recorded
   enzyme: 3-dehydrosphinganine reductase [Saccharomyces cerevisiae], encoded by TSC10 (YBR265W)
   enzyme: 3-ketodihydrosphinganine (C18) reductase [Arabidopsis thaliana], encoded by TSC10A (At3g06060); located in endoplasmic reticulum membrane
   enzyme: 3-ketodihydrosphinganine reductase [Arabidopsis thaliana], encoded by TSC10A (At3g06060); located in endoplasmic reticulum membrane
   enzyme: 3-ketodihydrosphingosine reductase [Homo sapiens], encoded by KDSR (Q06136); located in extracellular space
3. an acyl-CoA + sphinganine => a dihydroceramide + coenzyme A + H+ (EC 2.3.1.24; RXN-7792)
   enzyme: sphinganine N-acyltransferase [Solanum lycopersicum], encoded by Asc-1 (Q9M6A3)
   enzyme: sphinganine acyltransferase, gene not recorded (protein ceramide synthase)
4. a dihydroceramide + oxygen + 2 ferrocytochrome b5 + 2 H+ => a (C18)-phytoceramide + H2O + 2 ferricytochrome b5 (EC 1.14.18.5; RXN-14250)
   enzyme: sphinganine C4-monooxygenase, gene not recorded (protein sphingolipid C4-hydroxylase)
   enzyme: sphingolipid 4-monooxygenase [Homo sapiens], encoded by DEGS2 (Q6QHC5)
   enzyme: dihydroceramide C4-hydroxylase [Saccharomyces cerevisiae], encoded by SUR2 (YDR297W)
5. a (C18)-phytoceramide + oxygen + 2 ferrocytochrome b5 + 2 H+ => an (8E)-4-hydroxysphing-8-enine ceramide + 2 ferricytochrome b5 + 2 H2O (EC 1.14.19.29; RXN-7798)
   enzyme: sphingolipid 8E-desaturase, gene not recorded (protein sphingolipid 8-desaturase)
   enzyme: sphingolipid 8E-desaturase [Arabidopsis thaliana], encoded by SLD1 (At3g61580); located in endoplasmic reticulum membrane
   enzyme: ceramide II desaturase [Aquilegia vulgaris], encoded by AF406816
6. a dihydroceramide + a sterol 3-glucoside => a β-D-glucosyl-N-acylsphinganine + a sterol (EC 2.4.1.-; RXN-7801)
   enzyme: glucosylceramide synthase (sterylglucoside-dependent), gene not recorded
   follows step 3
7. UDP-α-D-glucose + a dihydroceramide => a β-D-glucosyl-N-acylsphinganine + UDP + H+ (EC 2.4.1.80; RXN-7793)
   enzyme: glucosylceramide synthase, gene not recorded
   enzyme: glucosylceramide synthase [Gossypium arboreum], encoded by GCS; located in endoplasmic reticulum
   follows step 3
8. a β-D-glucosyl-N-acylsphinganine + oxygen + 2 ferrocytochrome b5 + 2 H+ => a β-D-glucosyl-N-acylsphingosine + 2 ferricytochrome b5 + 2 H2O (EC 1.14.19.17; RXN-11341)
   enzyme: D-glucosyl-N-acylsphinganine 4-desaturase [Arabidopsis thaliana], encoded by At4G04930 (At4g04930)
   enzyme: D-glucosyl-N-acylsphinganine 4-desaturase [Homo sapiens], encoded by DEGS1 (MIG15); located in endoplasmic reticulum, plasma membrane (sensu Animalia)
   follows step 6
9. a 1-phosphatidyl-1D-myo-inositol + a dihydroceramide => an inositol phosphodihydroceramide + a 1,2-diacyl-sn-glycerol (EC 2.7.1.-; RXN-7795)
   enzyme: inositolphosphorylceramide synthase [Arabidopsis thaliana], encoded by At2G37940 (At2g37940)
   enzyme: inositolphosphorylceramide synthase, gene not recorded; inhibited by rustmicin, aureobasidin A, Mn2+
   follows step 3
10. a dihydroceramide + oxygen + 2 ferrocytochrome b5 + 2 H+ => a (2'R)-2'-hydroxydihydroceramide + 2 ferricytochrome b5 + H2O (EC 1.14.18.7; RXN-7796)
   enzyme: sphingolipid very long chain fatty acid α-hydroxylase [Arabidopsis thaliana], encoded by FAH1 (At2g34770)
   follows step 3
11. a dihydroceramide + ATP => a dihydroceramide 1-phosphate + ADP + H+ (EC 2.7.1.138; RXN-7799)
   enzyme: ceramide kinase [Arabidopsis thaliana], encoded by AT5G51290 (At5g51290); activated by Ca2+
   follows step 3
12. sphinganine + oxygen + 2 ferrocytochrome b5 + 2 H+ => phytosphingosine + H2O + 2 ferricytochrome b5 (EC 1.14.18.5; RXN3O-1380)
   enzyme: sphinganine 4-hydroxylase [Arabidopsis thaliana], encoded by SBH1 (At1g69640), SBH2 (At1g14290)
   enzyme: sphinganine C4-hydroxylase [Saccharomyces cerevisiae], encoded by SUR2 (YDR297W)
   enzyme: sphinganine 4-hydroxylase, gene not recorded
   follows step 2
13. sphinganine + ATP => H+ + sphinganine 1-phosphate + ADP (EC 2.7.1.91; SPHINGANINE-KINASE-RXN)
   enzyme: sphinganine kinase [Saccharomyces cerevisiae], encoded by LCB5 (YLR260W)
   enzyme: sphinganine kinase [Saccharomyces cerevisiae], encoded by LCB4 (YOR171C); located in endoplasmic reticulum membrane, cytosol, Golgi membrane
   enzyme: sphinganine kinase [Arabidopsis thaliana], encoded by SPHK1 (At4g21540)
   follows step 2

Genes (25): LCB2, LCB1, SPTLC2, SPTLC1, SPTSSA, SPTLC3, TSC10, TSC10A, KDSR, Asc-1, DEGS2, SUR2, SLD1, AF406816, GCS, At4G04930, DEGS1, At2G37940, FAH1, AT5G51290, SBH1, SBH2, LCB5, LCB4, SPHK1
